Reaction: 4-hydroxyphenylacetaldehyde oxime + H(+) + O2 + NADPH = NADP(+) + 4-hydroxymandelonitrile + 2 H2O
Mass and charge balanced.
Compounds:
- 4-hydroxyphenylacetaldehyde oxime (MNXM1370907; chebi:15665), C8H9NO2, charge 0, SMILES ON=CCC1=CC=C(O)C=C1
- H(+) (MNXM1; mnx:PROTON), H, charge 1, SMILES [H+]
- O2 (MNXM735438; chebi:15379), O2, charge 0, SMILES O=O
- NADPH (MNXM738702; chebi:57783), C21H26N7O17P3, charge -4, SMILES NC(=O)C1=CN([C@@H]2O[C@H](COP(=O)([O-])OP(=O)([O-])OC[C@H]3O[C@@H](N4C=NC5=C4N=CN=C5N)[C@H](OP(=O)([O-])[O-])[C@@H]3O)[C@@H](O)[C@H]2O)C=CC1
- NADP(+) (MNXM5; chebi:58349), C21H25N7O17P3, charge -3, SMILES NC(=O)C1=CC=C[N+]([C@@H]2O[C@H](COP(=O)([O-])OP(=O)([O-])OC[C@H]3O[C@@H](N4C=NC5=C4N=CN=C5N)[C@H](OP(=O)([O-])[O-])[C@@H]3O)[C@@H](O)[C@H]2O)=C1
- 4-hydroxymandelonitrile (MNXM97038; chebi:18115), C8H7NO2, charge 0, SMILES N#CC(O)C1=CC=C(O)C=C1
- H2O (WATER; mnx:WATER), H2O, charge 0, SMILES [H]O[H]

The same reaction in each source database:
- SABIO-RK: H+ + NADPH + O2 + 4-Hydroxyphenylacetaldoxime = 2 H2O + NADP+ + 4-Hydroxymandelonitrile

Names: 4-hydroxyphenylacetaldehyde oxime monooxygenase
EC numbers: 1.14.14.37 (4-hydroxyphenylacetaldehyde oxime monooxygenase)
Source identifiers: SABIO-RK 5321
MetaNetX MNXR197304
